Regulon: YhcF2 regulon
Species: Bacillus halodurans C-125
Database: RegPrecise 3
Biological process: Multidrug resistance; Multidrug efflux
Regulator family: GntR/Others
Regulator locus tag: BH2647
Regulog: YhcF2 - Bacillales
Regulator type: Transcription factor
Size: 4 genes in 1 operons
Method: comparative genomics reconstruction; positions are relative to the first gene's start codon

Regulated operons:
- yhcF2-BH2648-BH2649-BH2650. Sites: CTGTATGAACCATATAATACAC at -105 (score 5.7); CTGTATTAAAGGATTAATACGC at -78 (score 6.3); ATGTATTAAGTTGTTAATACAC at -42 (score 6.5). Genes: yhcF2 (BH2647): Transcriptional regulator, GntR family; BH2648: ABC-type multidrug transport system, ATPase component; BH2649: ABC-type multidrug transport system, permease component; BH2650: hypothetical protein.
